ACTL6B: pathway-derived functional interactions
Reactome functional interaction network. Organism: Homo sapiens.

ACTL6B is acted on by [expression control] EGR1, REST.
ACTL6B is functionally linked, without direction, to [same complex, shared input] ACTB, ARID1A, ARID1B, BCL11A, BCL11B, BCL7A, BCL7B, BCL7C, DPF1, DPF3, SMARCA2, SMARCA4, SMARCB1, SMARCC1, SMARCC2, SMARCD1, SMARCD3, SMARCE1, SS18L1.
ACTL6B is functionally linked, without direction, to [shared input] ACTL6A, DPF2, PHF10, SS18.